(-)-alpha-pinene synthase
EC 4.2.3.119
Class: Lyases > Carbon-oxygen lyases > Acting on phosphates
Systematic name: geranyl-diphosphate diphosphate-lyase [cyclizing, (-)-alpha-pinene-forming]
Also called: (-)-alpha-pinene/(-)-camphene synthase; (-)-alpha-pinene cyclase

[Reaction]
- geranyl diphosphate = (-)-alpha-pinene + diphosphate

[Reactions in KEGG]
- Geranyl diphosphate <=> (-)-alpha-Pinene + Diphosphate (R05765)

[Substrates]
- geranyl diphosphate

[Products]
- (-)-alpha-pinene; diphosphate

[Pathways]
- Monoterpenoid biosynthesis (map00902)
- Metabolic pathways (map01100)
- Biosynthesis of secondary metabolites (map01110)

[Comment]
- Cyclase II of Salvia officinalis (sage) gives about equal parts (-)-alpha-pinene, (-)-beta-pinene and (-)-camphene, plus traces of other monoterpenoids. (3S)-Linalyl diphosphate can also be used by the enzyme in preference to (3R)-linalyl diphosphate. The 4-pro-S-hydrogen of geranyl diphosphate is lost. Requires Mg2+ (preferred to Mn2+) [1-6]. The enzyme from Abies grandis (grand fir) gives roughly equal parts (-)-alpha-pinene and (-)-beta-pinene. However the clone ag11 gave 35% (-)-limonene, 24% (-)-alpha-pinene and 20% (-)-beta-phellandrene. It requires Mn2+ and K+ (Mg2+ is ineffective) [7-10]. Synthase I from Pinus taeda (loblolly pine) produces (-)-alpha-pinene with traces of (-)-beta-pinene and requires Mn2+ (preferred to Mg2+) [11,12]. The enzyme from Picea sitchensis (Sika spruce) forms 70% (-)-alpha-pinene and 30% (-)-beta-pinene [13]. The recombinant PmeTPS1 enzyme from Pseudotsuga menziesii (Douglas fir) gave roughly equal proportions of (-)-alpha-pinene and (-)-camphene plus traces of other monoterpenoids [14]. See also EC 4.2.3.120, (-)-beta-pinene synthase; EC 4.2.3.117, (-)-camphene synthase; EC 4.2.3.16, (-)-limonene synthase; and EC 4.2.3.52, (-)-beta-phellandrene synthase.

[Orthologs]
- (-)-alpha/(-)-beta-pinene synthase (AG3, K07384)

[History]
- EC 4.2.3.119 created 2012

[References]
- Gambliel H and Croteau R. Pinene cyclases I and II. Two enzymes from sage (Salvia officinalis) which catalyze stereospecific cyclizations of geranyl pyrophosphate to monoterpene olefins of opposite configuration. J Biol Chem 259:740-8 (1984) PMID:6693393
- Croteau RB et al. Isotopically sensitive branching in the formation of cyclic monoterpenes: proof that (-)-alpha-pinene and (-)-beta-pinene are synthesized by the same monoterpene cyclase via deprotonation of a common intermediate. Biochemistry 26:5383-9 (1987) PMID:3314988
- Croteau R et al. Biosynthesis of monoterpenes. Enantioselectivity in the enzymatic cyclization of  (+)- and (-)-linalyl pyrophosphate to (+)- and (-)-pinene and (+)- and (-)-camphene. J Biol Chem 263:10063-71 (1988) PMID:3392006
- Croteau R and Satterwhite DM. Biosynthesis of monoterpenes. Stereochemical implications of acyclic and monocyclic olefin formation by (+)- and (-)-pinene cyclases from sage. J Biol Chem 264:15309-15 (1989) PMID:2768265
- Pyun HJ et al. Stereochemistry of the proton elimination in the formation of (+)- and (-)-alpha-pinene by monoterpene cyclases from sage (Salvia officinalis). Arch Biochem Biophys 308:488-96 (1994) PMID:8109979
- Lu S et al. Cloning and functional characterization of a beta-pinene synthase from Artemisia annua that shows a circadian pattern of expression. Plant Physiol 130:477-86 (2002) PMID:12226526
- Lewinsohn E et al. Wound-inducible pinene cyclase from grand fir: purification, characterization, and renaturation after SDS-PAGE. Arch Biochem Biophys 293:167-73 (1992) PMID:1731633
- Bohlmann J et al. Monoterpene synthases from grand fir (Abies grandis). cDNA isolation, characterization, and functional expression of myrcene synthase, (-)-(4S)-limonene synthase, and (-)-(1S,5S)-pinene synthase. J Biol Chem 272:21784-92 (1997) PMID:9268308
- Bohlmann J et al. cDNA cloning, characterization, and functional expression of four new monoterpene synthase members of the Tpsd gene family from grand fir (Abies grandis). Arch Biochem Biophys 368:232-43 (1999) PMID:10441373
- Hyatt DC and Croteau R. Mutational analysis of a monoterpene synthase reaction: altered catalysis through directed mutagenesis of (-)-pinene synthase from Abies grandis. Arch Biochem Biophys 439:222-33 (2005) PMID:15978541
- Phillips MA et al. Monoterpene synthases of loblolly pine (Pinus taeda) produce pinene isomers and enantiomers. Arch Biochem Biophys 372:197-204 (1999) PMID:10562434
- Phillips MA et al. cDNA isolation, functional expression, and characterization of (+)-alpha-pinene synthase and (-)-alpha-pinene synthase from loblolly pine (Pinus taeda): stereocontrol in pinene biosynthesis. Arch Biochem Biophys 411:267-76 (2003) PMID:12623076
- McKay SA et al. Insect attack and wounding induce traumatic resin duct development and gene expression of (-)-pinene synthase in Sitka spruce. Plant Physiol 133:368-78 (2003) PMID:12970502
- Huber DP et al. Characterization of four terpene synthase cDNAs from methyl jasmonate-induced Douglas-fir, Pseudotsuga menziesii. Phytochemistry 66:1427-39 (2005) PMID:15921711
